MNXR120730: L-alanine--[L-alanyl-carrier protein] ligase

Reaction: L-alanine (MNXM1105732) + H(+) (MNXM1) + ATP (MNXM3) = diphosphate (MNXM11) + L-alanyl-5'-AMP (MNXM164863)
Mass and charge balanced.
EC numbers: 6.2.1.67 (L-alanine--[L-alanyl-carrier protein] ligase)

The same reaction in each source database:
- KEGG R12725: ATP + L-Alanine <=> Diphosphate + (L-Alanyl)adenylate
- MetaCyc RXN-17190: L-alanine + ATP + H+ => (L-alanyl)adenylate + diphosphate
- Rhea 61804: L-alanine + ATP + H(+) = L-alanyl-5'-AMP + diphosphate
- ModelSEED rxn45740: ATP + L-Alanine = PPi + (L-alanyl)adenylate
